Relations of Homo sapiens SPHKAP in Comparative Toxicogenomics Database, through Pathway Commons

SPHKAP is affected by 4,4'-sulfonyldiphenol [PMID 31601247]; 5-aza-2'-deoxycytidine [PMID 27901495]; Aflatoxin B2 alpha [PMID 30157460]; aflatoxin B1 [PMID 30157460]; benzo[a]pyrene [PMID 27901495, 30157460]; benzo[e]pyrene [PMID 30157460]; bis(2-ethylhexyl) phthalate [PMID 31163220]; caffeine [PMID 35688186]; doxorubicin [PMID 29803840, 30031762]; fonofos [PMID 22847954]; methapyrilene [PMID 30157460]; parathion [PMID 22847954]; pentanal [PMID 26079696]; sodium arsenite [PMID 25493608]; sunitinib [PMID 31533062]; terbufos [PMID 22847954]; triclosan [PMID 30510588].